Ligand: atracurium
Type: synthetic organic, approved drug

Targets:
- nicotinic acetylcholine receptor α1 subunit [CHRNA1] (antagonist; pIC50 7.0; human; PMID 16931985)
- nicotinic acetylcholine receptor α3 subunit [CHRNA3] (antagonist; pIC50 7.9-9.1; human; PMID 16931985)
- nicotinic acetylcholine receptor α4 subunit [CHRNA4] (antagonist; pIC50 7.7-8.1; human; PMID 16931985)
- nicotinic acetylcholine receptor α7 subunit [CHRNA7] (antagonist; pIC50 7.9-8.2; human; PMID 16931985)